Organism: Salmonella paratyphi A (strain ATCC 9150 / SARB42)

Sub-pathway: chorismate from D-erythrose 4-phosphate and phosphoenolpyruvate
Step 2 of 7: 3-dehydroquinate synthase, gene aroB (SPA3351), UniProt Q5PLX2, EC 4.2.3.4
  7-phospho-2-dehydro-3-deoxy-D-arabino-heptonate = 3-dehydroquinate + phosphate [RHEA:21968]
  Cofactors: Co(2+), Zn(2+), NAD(+)
  Location: Cytoplasm
  Function: Catalyzes the conversion of 3-deoxy-D-arabino-heptulosonate 7-phosphate (DAHP) to dehydroquinate (DHQ).
  Evidence for the pathway: by sequence model
Step 3 of 7: 3-dehydroquinate dehydratase, gene aroD (SPA1493), UniProt Q5PH79, EC 4.2.1.10
  3-dehydroquinate = 3-dehydroshikimate + H2O [RHEA:21096]
  Evidence for the pathway: by sequence model
Step 4 of 7: Shikimate dehydrogenase (NADP(+)), gene aroE (SPA3268), UniProt Q5PIS9, EC 1.1.1.25
  shikimate + NADP(+) = 3-dehydroshikimate + NADPH + H(+) [RHEA:17737]
  Function: Involved in the biosynthesis of the chorismate, which leads to the biosynthesis of aromatic amino acids. Catalyzes the reversible NADPH linked reduction of 3-dehydroshikimate (DHSA) to yield shikimate (SA).
  Evidence for the pathway: by sequence model
Step 5 of 7: Shikimate kinase 1, gene aroK (SPA3352), UniProt Q5PLX1, EC 2.7.1.71
  shikimate + ATP = 3-phosphoshikimate + ADP + H(+) [RHEA:13121]
  Cofactors: Mg(2+)
  Location: Cytoplasm
  Evidence for the pathway: by sequence model
Step 5 of 7: Shikimate kinase 2, gene aroL (SPA2335), UniProt Q5PFV5, EC 2.7.1.71
  shikimate + ATP = 3-phosphoshikimate + ADP + H(+) [RHEA:13121]
  Cofactors: Mg(2+)
  Location: Cytoplasm
  Evidence for the pathway: by sequence model
Step 6 of 7: 3-phosphoshikimate 1-carboxyvinyltransferase, gene aroA (SPA1820), UniProt Q5PGG5, EC 2.5.1.19
  3-phosphoshikimate + phosphoenolpyruvate => 5-O-(1-carboxyvinyl)-3-phosphoshikimate + phosphate [RHEA:21256]
  Location: Cytoplasm
  Function: Catalyzes the transfer of the enolpyruvyl moiety of phosphoenolpyruvate (PEP) to the 5-hydroxyl of shikimate-3-phosphate (S3P) to produce enolpyruvyl shikimate-3-phosphate and inorganic phosphate.
  Evidence for the pathway: by sequence model
Step 7 of 7: Chorismate synthase, gene aroC (SPA0480), UniProt Q5PCX2, EC 4.2.3.5
  5-O-(1-carboxyvinyl)-3-phosphoshikimate = chorismate + phosphate [RHEA:21020]
  Cofactors: FMNH2
  Function: Catalyzes the anti-1,4-elimination of the C-3 phosphate and the C-6 proR hydrogen from 5-enolpyruvylshikimate-3-phosphate (EPSP) to yield chorismate, which is the branch point compound that serves as the starting substrate for the three terminal pathways of aromatic amino acid biosynthesis. This reaction introduces a second double bond into the aromatic ring system.
  Evidence for the pathway: by sequence model

Pathway: chorismate biosynthesis (metabolic intermediate biosynthesis) in Salmonella paratyphi A (strain ATCC 9150 / SARB42).
